CANT1 (Homo sapiens): relations recorded in PathBank
Pathway Commons derived these pairs by rule from the database's reactions. Any PMIDs belong to those reactions, and may not test the pair.

CANT1 catalyses a step that follows the step catalysed by B4GALT6; GYS2; UGT2B11.